Left side:
- (S)-2-methyl-3-oxopropanoate [(S)-methylmalonate semialdehyde]: CHEBI:62413; formula C4H5O3, charge -1; SMILES C[C@@H](C=O)C(=O)[O-]
- L-alanine [L-alanine zwitterion]: CHEBI:57972; formula C3H7NO2, charge 0; SMILES C[C@H]([NH3+])C(=O)[O-]
Right side:
- (S)-3-amino-2-methylpropanoate [(S)-3-aminoisobutyric acid zwitterion]: CHEBI:58655; formula C4H9NO2, charge 0; SMILES C[C@@H](C[NH3+])C(=O)[O-]
- pyruvate: CHEBI:15361; formula C3H3O3, charge -1; SMILES CC(=O)C(=O)[O-]
Reaction SMILES (left to right): C[C@@H](C=O)C(=O)[O-].C[C@H]([NH3+])C(=O)[O-]>>C[C@@H](C[NH3+])C(=O)[O-].CC(=O)C(=O)[O-]
Status: approved, chemically balanced.

These participants make up RHEA:31071: (S)-2-methyl-3-oxopropanoate + L-alanine = (S)-3-amino-2-methylpropanoate + pyruvate
Cross-references: KEGG R04187
